Pathway figure: Research progress of disulfidptosis in the TME
Paper: Targeting novel regulated cell death: disulfidptosis in cancer immunotherapy with immune checkpoint inhibitors. Fei Du, et al. Biomark Res. 2025;13(NA). PMC11866848, F6
Text mining of the figure suggests these Homo sapiens genes: SLC7A11, KEAP1, CD4, ATF4

Caption: Research progress of disulfidptosis in the TME. (A) In SLC7A11high lung cancer cells, KEAP1 mutation is a key factor leading to SLC7A11 overexpression. GLUT inhibitors can block the PPP, reducing NADPH production and promoting disulfidptosis. N-acetylcysteine and penicillamine can reduce cystine to cysteine extracellularly, or 2-mercaptoethanol can convert cysteine to cystine intracellularly, thereby restoring NADPH levels and inhibiting disulfidptosis. (B) In the TME, the low arginine environment caused by excessive tumor cell absorption activates ATF4 in CD4 + T cells, promoting SLC7A11 expression and inducing a transient Treg-like phenotype and function in CD4 + T cells. Furthermore, low arginine levels also enhance the expression of PD-1 and CTLA-4 in CD4 + T cells. KEAP1, kelch-like ECH-associated protein 1; PPP, pentose phosphate pathway; TME, tumor microenvironment; NRF2, nuclear factor-erythroid 2-related factor 2; ATF4, activating transcription factor-4; GLUT, glucose transporter; NADPH, niacinamide adenine dinucleotide phosphate; SLC7A11, recombinant solute carrier family 7
